octyl gallate
Homo sapiens, Comparative Toxicogenomics Database, MeSH C016627

Octyl gallate results in decreased activity of protein:
- AKR1C1, AKR1C2, AKR1C3, AKR1C4 (PMID 27163852)

Interactions in context:
- octyl gallate inhibits the reaction [IYD protein results in increased metabolism of Monoiodotyrosine] (PMID 33352258)
